Organism: Homo sapiens
Category: Drug Action

Compounds and other labels in the diagram
Ritonavir

Pathway: Ritonavir Drug Metabolism Action Pathway (PW144625)